A KEGG ortholog group

## Pathways
- Virion - Bacteriophages T4 and T7 (map03259)

## Functional classification
- KEGG Orthology (KO) > Brite Hierarchies > Viral protein families > Viral proteins
- Viral proteins > dsDNA viruses (phages) > Escherichia phage

The ortholog described above: Autographiviridae tail tubular protein Gp12
KEGG ortholog K26945
Symbol: gp12

## References
- Dunn JJ and Studier FW. Complete nucleotide sequence of bacteriophage T7 DNA and the locations of T7 genetic elements. J Mol Biol 166:477-535 (1983) PMID:6864790
- Cuervo A et al. Structural characterization of the bacteriophage T7 tail machinery. J Biol Chem 288:26290-26299 (2013) PMID:23884409
